BHLHE41: pathway-derived functional interactions
Reactome functional interaction network. Organism: Homo sapiens.

BHLHE41 is acted on by [expression control] SUZ12.